Ligand: muramyl dipeptide
Type: natural product

Targets:
1. NLRP1 [NLRP1] (agonist, non-selective; human)
2. nucleotide binding oligomerization domain containing 2 [NOD2] (agonist, non-selective; human)